MNXR203646: reaction in the MetaNetX namespace

Reaction: reduced [NADPH--hemoprotein reductase] (MNXM1090405) + campesine B (MNXM1412240) + campesine C (MNXM1412241) + O2 (MNXM735438) = oxidized [NADPH--hemoprotein reductase] (MNXM1090406) + campesine D (MNXM1412243) + 2 H2O (WATER)
Not balanced or not checked.

The same reaction in each source database:
- Rhea 82831: campesine B + campesine C + reduced [NADPH--hemoprotein reductase] + O2 = campesine D + oxidized [NADPH--hemoprotein reductase] + 2 H2O + 2 H(+)
